Organism: Mus musculus

Ligands in cell-cell communication lists:
- Ptn (Pleiotrophin): listed by Ding 2016

Receptor: Slc25a36
Protein name: Solute carrier family 25 member 36